A compound

Properties:
* Formula: C19H18O11
* Exact mass: 422.0849
* Mol weight: 422.34

Classification:
* Lipids > PK  Polyketides > PK13 Aromatic polyketides > PK1306 Dibenzofurans, griseofulvins, dibenzopyrans and xanthones
* Phytochemical compounds > Polyketides > Pyrones > Xanthenes

The compound described above: Tripteroside
KEGG compound C10095
Also called: Norathyriol-6-O-beta-D-glucoside

Cross-references:
* CAS: 82855-00-3
* PubChem: 12281
* ChEBI: 9746
* KNApSAcK: C00002977
* J-GLOBAL: J737.392I
